# Dimethylglycine dehydrogenase deficiency
KEGG disease H01003
Category: Inherited metabolic disorder

Dimethylglycine dehydrogenase deficiency (DMGDHD) is a rare autosomal recessive disorder characterized by fish odor, and unusual muscle fatigue with increased serum creatine kinase. Dimethylglycine dehydrogenase (DMGDH) is a mitochondrial matrix enzyme involved in the metabolism of choline.

[Genes]
* (DMGDHD) DMGDH (dimethylglycine dehydrogenase)

[Pathways]
* Glycine, serine and threonine metabolism (hsa00260)

[Networks]
* Glycine, serine and arginine metabolism (nt06033)
* Folate metabolism (nt06038)

[Classification]
* Human diseases in ICD-11 classification > 05 Endocrine, nutritional or metabolic diseases > Metabolic disorders > Inborn errors of metabolism > 5C50  Inborn errors of amino acid or other organic acid metabolism
* Pathway-based classification of diseases > Amino acid metabolism > nt06033  Glycine, serine and arginine metabolism
* Pathway-based classification of diseases > Cofactor/vitamin metabolism > nt06038  Folate metabolism

[Cross-references]
* ICD-11: 5C50.7
* MeSH: C565278
* OMIM: 605850

[References]
* Binzak BA et al. Cloning of dimethylglycine dehydrogenase and a new human inborn error of metabolism, dimethylglycine dehydrogenase deficiency. Am J Hum Genet 68:839-47 (2001) doi:10.1086/319520
